Type: protein
Organism: Homo sapiens

Targets:
- [this protein] increases the expression of NANOG by transcriptional regulation. PMID 24550733
- [this protein] increases the expression of POU5F1 by transcriptional regulation. PMID 24550733

Regulator: ZNF322
Identifier: Q6U7Q0
Protein name: Zinc finger protein 322